# CMP-N-acetylneuraminate + GA2 <=> CMP + GM2
KEGG reaction R06007

Equation
CMP-N-acetylneuraminate + GA2 <=> CMP + GM2

Enzymes
* 2.4.99.10 Transferred to (EC 2.4.3.9)

Comment
* Same as: R04630
